L-methionine biosynthesis via de novo pathway in Trichlorobacter lovleyi (strain ATCC BAA-1151 / DSM 17278 / SZ) (Geobacter lovleyi)

Class: Amino-acid biosynthesis

Sub-pathway: O-acetyl-L-homoserine from L-homoserine
Step 1 of 1: Homoserine O-acetyltransferase, gene metXA (Glov_3478), UniProt B3E278, EC 2.3.1.31
  L-homoserine + acetyl-CoA = O-acetyl-L-homoserine + CoA [RHEA:13701] PMID:28581482
  Location: Cytoplasm
  Evidence for the pathway: by sequence model
